Organism: Homo sapiens

Complexes listed under this subunit:
1. [this subunit] x4 [PDB; PDB:4fxv, PDB:6g2k, PDB:6gd2, PDB:6gd3, PDB:6gd1, PDB:3hi9, PDB:6gc5, PDB:4ed5]

Subunit: ELAVL1